A drug

## Properties
  Formula: C16H15N7O5S4
  Exact mass: 513.0018
  Mol weight: 513.60

## Efficacy
  Antibacterial, Cell wall biosynthesis inhibitor

## Targets
  penicillin binding protein

## Pathways of the targets
  Peptidoglycan biosynthesis (ko00550)

## Interactions
  Drug interaction

## Class
  Antibacterial
  DG01710  beta-Lactam antibiotic
  DG01714  Cephalosporin skeleton group
  DG01488  Cephem
  DG01804  Oxyimino beta-lactam

Name of this drug: Cefuzonam (INN)
KEGG drug D03432

## Classification
  Drug groups > Antibacterial > DG01710  beta-Lactam antibiotic > DG01714  Cephalosporin skeleton group > DG01488  Cephem > DG01211  Cefuzonam
  Drug groups > Antibacterial > DG01804  Oxyimino beta-lactam > DG01211  Cefuzonam
  Antimicrobials > Antibacterials > Cell wall biosynthesis inhibitor, beta-lactam > Other cephalosporin

## Comment
  Semisynthetic cephalosporin: broad spectrum cephalosporin
  Chemical structure group: DG01211

## Cross-references
  CAS: 82219-78-1
  PubChem: 17397572
  ChEBI: 55488
  LigandBox: D03432
  NIKKAJI: J22.041H
